SOAT1
Type: protein
Organism: Homo sapiens
Identifier: P35610
Protein name: Sterol O-acyltransferase 1

Curated causal relations that act on it:
1. cholesterol (small molecule) up-regulates the activity of SOAT1 by chemical activation.
  Evidence (PMID 31848472; Homo sapiens, liver): Excess cholesterol is esterified by acyl coenzyme A:cholesterol acyltransferase (ACAT; also known as SOAT) to cholesteryl esters
2. Avasimibe (chemical) down-regulates SOAT1 by chemical inhibition.
  Evidence (Other; Homo sapiens; Selleck)